biosynthesis of Lewis epitopes (H. pylori) (MetaCyc pathway; reactions matched in BKMS-react)

1. UDP-alpha-D-galactose + N-acetyl-beta-D-glucosaminylglycopeptide = UDP + beta-D-galactosyl-(1->4)-N-acetyl-beta-D-glucosaminylglycopeptide
   enzyme: beta-N-acetylglucosaminylglycopeptide beta-1,4-galactosyltransferase (EC 2.4.1.38) [Homo sapiens B4GALT1, B4GALT2, B4GALT3; Mus musculus B4galt1, B4galt2, B4galt3]; N-acetyllactosamine synthase (EC 2.4.1.90) [Homo sapiens B4GALT1, B4GALT2, B4GALT3, B4GALT4; Mus musculus B4galt1, B4galt2, B4galt3, B4galt4]
   note: natural substrates, generic, protein
   ids: KEGG R04495; MetaCyc 2.4.1.38-RXN; BRENDA BR47655
2. UDP-alpha-D-galactose + N-acetyl-beta-D-glucosaminyl-R = type 1 histo-blood group antigen precursor disaccharide + UDP + H+
   enzyme: N-acetyl-beta-D-glucosaminide beta-(1,3)-galactosyltransferase (EC 2.4.1.86) [Homo sapiens B3GALT1, B3GALT2; Mus musculus B3galt1, B3galt2]
   note: natural substrates, generic, protein
   ids: MetaCyc RXN-18259
3. GDP-beta-L-fucose + beta-D-galactosyl-(1->4)-N-acetyl-D-glucosaminyl-R = GDP + beta-D-galactosyl-(1->4)-[alpha-L-fucosyl-(1->3)]-N-acetyl-D-glucosaminyl-R
   enzyme: 4-galactosyl-N-acetylglucosaminide 3-alpha-L-fucosyltransferase (EC 2.4.1.152) [Homo sapiens FUT3, FUT4, FUT5, FUT6, FUT9; Mus musculus Fut4, Fut9]
   note: natural substrates, protein
   ids: KEGG R03519; MetaCyc GALACTOSIDE-3-FUCOSYLTRANSFERASE-RXN; BRENDA BR47649
4. GDP-beta-L-fucose + type 1 histo-blood group antigen precursor disaccharide = Lewis a epitope + GDP + H+
   enzyme: 3-galactosyl-N-acetylglucosaminide 4-alpha-L-fucosyltransferase (EC 2.4.1.65) [Homo sapiens FUT3, FUT5]
   note: natural substrates, protein
   ids: MetaCyc 2.4.1.65-RXN
5. GDP-beta-L-fucose + type 1 histo-blood group antigen precursor disaccharide = H type 1 histo-blood group antigen + GDP + H+
   enzyme: type 1 galactoside alpha-(1,2)-fucosyltransferase (EC 2.4.1.69) [Homo sapiens FUT1, FUT2; Mus musculus Fut1, Fut2]
   note: natural substrates, protein
   ids: MetaCyc RXN-18234
6. GDP-beta-L-fucose + N-acetyl-alpha-neuraminyl-(2rarr3)-beta-D-galactosyl-(1rarr4)-N-acetyl-beta-D-glucosaminyl-R = sialyl-Lewis x epitope + H+ + GDP
   enzyme: 4-galactosyl-N-acetylglucosaminide 3-alpha-L-fucosyltransferase (EC 2.4.1.152) [Homo sapiens FUT3, FUT4, FUT5, FUT6, FUT9; Mus musculus Fut4, Fut9]
   note: natural substrates, generic
   ids: MetaCyc RXN-18254
7. GDP-beta-L-fucose + Lewis x epitope = Lewis y epitope + GDP + H+
   enzyme: type 2 galactoside alpha-(1,2)-fucosyltransferase (EC 2.4.1.344) [Homo sapiens FUT1, FUT2; Mus musculus Fut1, Fut2]
   note: natural substrates
   ids: MetaCyc RXN-18263
8. GDP-beta-L-fucose + Lewis a epitope = Lewis b epitope + GDP + H+
   enzyme: type 1 galactoside alpha-(1,2)-fucosyltransferase (EC 2.4.1.69) [Homo sapiens FUT1, FUT2; Mus musculus Fut1, Fut2]
   note: natural substrates
   ids: MetaCyc RXN-18264
9. CMP-N-acetyl-beta-neuraminate + type 2 histo-blood group antigen precursor disaccharide = N-acetyl-alpha-neuraminyl-(2rarr3)-beta-D-galactosyl-(1rarr4)-N-acetyl-beta-D-glucosaminyl-R + CMP + H+
   enzyme: N-acetyllactosaminide alpha-2,3-sialyltransferase (EC 2.4.3.6) [Homo sapiens ST3GAL6, ST3GAL4, ST3GAL3; Mus musculus St3gal6, St3gal4, St3gal3]
   note: natural substrates, generic, protein
   ids: MetaCyc 2.4.99.6-RXN
Gene names in square brackets are Swiss-Prot proteins with that EC number.